(GlcNAc)2(Man)4(PP-Dol)1 (cpd21670) in ModelSEED biochemistry

KEGG G10526

Formed in:
- GDP-mannose + (GlcNAc)2(Man)3(PP-Dol)1 <=> GDP + (GlcNAc)2(Man)4(PP-Dol)1 (rxn39611)
Consumed in:
- GDP-mannose + (GlcNAc)2(Man)4(PP-Dol)1 <=> GDP + (GlcNAc)2(Man)5(PP-Dol)1 (rxn31715, EC 2.4.1.131)